SA:14-24 (SEED subsystem)

Functional roles, each with the reactions it catalyses.

Adenylosuccinate synthetase (EC 6.3.4.4)
  GTP + L-Aspartate + IMP <=> Phosphate + GDP + 2 H+ + Adenylosuccinate (rxn00838)
LSU ribosomal protein L9p
  (nothing) <=> Protein biosynthesis (rxn13782)
Replicative DNA helicase (EC 3.6.1.-) [SA14-24]
  (nothing) <=> DNA replication (rxn13783)
Two-component response regulator SA14-24
  (nothing) <=> RNA transcription (rxn13784)
Two-component sensor kinase SA14-24
  (nothing) <=> RNA transcription (rxn13784)

Class: Clustering-based subsystems